A drug

[Properties]
* Formula: C21H20N4O3
* Exact mass: 376.1535
* Mol weight: 376.41

[Efficacy]
* Antineoplastic, Histone deacetylase inhibitor

[Pathways of the targets]
* Cell cycle (hsa04110)
* Notch signaling pathway (hsa04330)
* Pathways in cancer (hsa05200)

[Class]
* Antineoplastic
* DG03133  Histone deacetylase inhibitor

The drug described above: Entinostat (JAN/USAN/INN)
KEGG drug D09338

[Classification]
* Anatomical Therapeutic Chemical (ATC) classification > L ANTINEOPLASTIC AND IMMUNOMODULATING AGENTS > L01 ANTINEOPLASTIC AGENTS > L01X OTHER ANTINEOPLASTIC AGENTS > L01XH Histone deacetylase (HDAC) inhibitors > L01XH05 Entinostat
* Drug groups > Antineoplastic > DG03133  Histone deacetylase inhibitor
* Target-based classification of drugs > Enzymes > Hydrolases (EC3) > Histone deacetylase > HDAC

[Comment]
* ATC code: L01XH05

[Cross-references]
* CAS: 209783-80-2
* PubChem: 96026018
* ChEBI: 132082
* LigandBox: D09338
